gerR
Bacillus subtilis 168, DBTBS 4.1

Genes
Genes Synonyms Direction Genome position Function COG ID
ylbO gerR + 1576129..1576710 COG1792M

Operon evidence: Genome analysis
Reference:

Promoters

Binding factor Regulation Location Absolute position Binding seq.(cis-element) Experimental evidence
SigE Promoter ND ND ND Juan Wu L, et al. (2000): RG DB
Feucht A, et al. (2003): AR DB RG

Terminator

Terminator sequence Absolute position Position from stop codon Free energy [kcal/mol] Downstream of
GAAACGCCTGAAATGAACCGGCCCTATAGTAAGAATAGGCCGGTTGTTTTGATTTCTATGC
               >>>>>>>>>>>>       <<<<<<<<<<<
1576727..1576756
17..46
-17.6
ylbO
